Mouse Iron Distribution - Adequate iron diet (tracer) (BioModels BIOMD0000000735)

Organism: Mus musculus
Publication: PMID 28521769
Annotated as: GO:0055072

Mouse Iron Distribution Dynamics
Dynamic model of iron distribution in mice. This model includes normal iron and radioactive labelled tracer iron species and was used for parameter estimation given the data from Lopes et al. 2010 for mice fed an adequate iron diet.

Compartments: Duodenum (size 3.84615e-05) BTO:0000365; RBC (size 0.00079) BTO:0000424; Spleen (size 6.73077e-05) BTO:0001281; Liver (size 0.0011619) BTO:0000759; Plasma (size 0.0013) BTO:0000131; RestOfBody (size 0.0196948); BoneMarrow (size 0.000214286) BTO:0000141

Species
- FeDuo* [Duodenum]: symbol FeDuo; initial 0; CHEBI:24875
- FeDuo [Duodenum]: symbol FeDuo_0; initial 0.0117591; CHEBI:24875
- FeRBC* [RBC]: symbol FeRBC; initial 0; CHEBI:24875
- FeRBC [RBC]: symbol FeRBC_0; initial 0.03798; CHEBI:24875
- FeSpleen* [Spleen]: symbol FeSpleen; initial 0; CHEBI:24875
- FeSpleen [Spleen]: symbol FeSpleen_0; initial 0.0039424; CHEBI:24875
- FeLiver* [Liver]: symbol FeLiver; initial 0; CHEBI:24875
- FeLiver [Liver]: symbol FeLiver_0; initial 0.00200011; CHEBI:24875
- Fe2Tf* [Plasma]: symbol Fe2Tf; initial 0; CHEBI:29034; UniProt Q921I1 Tf
- NTBI* [Plasma]: symbol NTBI; initial 0; CHEBI:24875
- Tf [Plasma]: initial 1.58218e-05; UniProt Q921I1 Tf
- Fe1Tf* [Plasma]: symbol Fe1Tf; initial 0; UniProt Q921I1 Tf; CHEBI:29034
- Hepcidin [Plasma]: initial 2.30017e-08; UniProt Q9EQ21 Hamp
- Fe2Tf [Plasma]: symbol Fe2Tf_0; initial 1.35248e-05; UniProt Q921I1 Tf; CHEBI:29034
- Fe1Tf [Plasma]: symbol Fe1Tf_0; initial 9.35335e-06; CHEBI:29034; UniProt Q921I1 Tf
- NTBI [Plasma]: symbol NTBI_0; initial 3.33112e-08; CHEBI:24875
- Fe2Tf** [Plasma]: symbol Fe2Tf_; initial 0; CHEBI:29034; UniProt Q921I1 Tf
- FeRest* [RestOfBody]: symbol FeRest; initial 0; CHEBI:24875
- FeOutside* [RestOfBody]: symbol FeOutside; initial 0; CHEBI:24875
- FeRest [RestOfBody]: symbol FeRest_0; initial 0.000286842; CHEBI:24875
- FeOutside [RestOfBody]: symbol FeOutside_0; initial 0; fixed; CHEBI:24875
- FeBM [BoneMarrow]: initial 0.00303784; CHEBI:24875
- FeBM* [BoneMarrow]: symbol FeBM_0; initial 0; CHEBI:24875

Reactions
1. Duo_NTBI*: FeDuo* [Duodenum] => NTBI* [Plasma]
   modifiers: FeDuo [Duodenum] (lowers the rate), Hepcidin [Plasma] (lowers the rate)
   rate = mixed_competitive_and_noncompetitive_inhibition(VDuoNTBI, Duodenum, FeDuo, Km, FeDuo_0, Hepcidin, Ki)
   GO:0006826
2. Fe2Tf_BM**: Fe2Tf** [Plasma] => 2 FeBM* [BoneMarrow] + Tf [Plasma]
   rate = mass_action__dif_compartments__explicit_volume___1(kInBM, Plasma, Fe2Tf_)
   GO:0006826
3. RBC_Spleen*: FeRBC* [RBC] => FeSpleen* [Spleen]
   rate = mass_action__dif_compartments__explicit_volume___1(vRBCSpleen, RBC, FeRBC)
   GO:0006826
4. Spleen_NTBI*: FeSpleen* [Spleen] => NTBI* [Plasma]
   modifiers: FeSpleen [Spleen] (lowers the rate), Hepcidin [Plasma] (lowers the rate)
   rate = mixed_competitive_and_noncompetitive_inhibition(VSpleenNTBI, Spleen, FeSpleen, Km, FeSpleen_0, Hepcidin, Ki)
   GO:0006826
5. Liver_NTBI*: FeLiver* [Liver] => NTBI* [Plasma]
   modifiers: FeLiver [Liver] (lowers the rate), Hepcidin [Plasma] (lowers the rate)
   rate = mixed_competitive_and_noncompetitive_inhibition(VLiverNTBI, Liver, FeLiver, Km, FeLiver_0, Hepcidin, Ki)
   GO:0006826
6. NTBI_Fe1Tf*: NTBI* [Plasma] + Tf [Plasma] => Fe1Tf* [Plasma]
   rate = Plasma * kNTBI_Fe1Tf * NTBI * Tf
   GO:0005488
7. DuoLoss*: FeDuo* [Duodenum] => FeOutside* [RestOfBody]
   rate = mass_action__dif_compartments__explicit_volume___1(kDuoLoss, Duodenum, FeDuo)
   NCIT:C25559
8. Fe2Tf_Liver**: Fe2Tf** [Plasma] => 2 FeLiver* [Liver] + Tf [Plasma]
   rate = mass_action__dif_compartments__explicit_volume___1(kInLiver, Plasma, Fe2Tf_)
   GO:0006826
9. Fe2Tf_Rest**: Fe2Tf** [Plasma] => 2 FeRest* [RestOfBody] + Tf [Plasma]
   rate = mass_action__dif_compartments__explicit_volume___1(kInRest, Plasma, Fe2Tf_)
   GO:0006826
10. RestLoss*: FeRest* [RestOfBody] => FeOutside* [RestOfBody]
   rate = RestOfBody * kRestLoss * FeRest
   NCIT:C25559
11. Fe2Tf_Duo**: Fe2Tf** [Plasma] => 2 FeDuo* [Duodenum] + Tf [Plasma]
   rate = mass_action__dif_compartments__explicit_volume___1(kInDuo, Plasma, Fe2Tf_)
   GO:0006826
12. Rest_NTBI*: FeRest* [RestOfBody] => NTBI* [Plasma]
   modifiers: FeRest [RestOfBody] (lowers the rate), Hepcidin [Plasma] (lowers the rate)
   rate = mixed_competitive_and_noncompetitive_inhibition(VRestNTBI, RestOfBody, FeRest, Km, FeRest_0, Hepcidin, Ki)
   GO:0006826
13. Fe1Tf*_Fe2Tf**: Fe1Tf* [Plasma] + NTBI* [Plasma] => Fe2Tf** [Plasma]
   rate = Plasma * kFe1Tf_Fe2Tf * Fe1Tf * NTBI
   GO:0005488
14. Fe1Tf_Liver*: Fe1Tf* [Plasma] => FeLiver* [Liver] + Tf [Plasma]
   rate = mass_action__dif_compartments__explicit_volume___1(kInLiver, Plasma, Fe1Tf)
   GO:0006826
15. Fe1Tf_BM*: Fe1Tf* [Plasma] => FeBM* [BoneMarrow] + Tf [Plasma]
   rate = mass_action__dif_compartments__explicit_volume___1(kInBM, Plasma, Fe1Tf)
   GO:0006826
16. Fe1Tf_Rest*: Fe1Tf* [Plasma] => FeRest* [RestOfBody] + Tf [Plasma]
   rate = mass_action__dif_compartments__explicit_volume___1(kInRest, Plasma, Fe1Tf)
   GO:0006826
17. Fe1Tf_Duo*: Fe1Tf* [Plasma] => FeDuo* [Duodenum] + Tf [Plasma]
   rate = mass_action__dif_compartments__explicit_volume___1(kInDuo, Plasma, Fe1Tf)
   GO:0006826
18. Diet: (nothing) => FeDuo [Duodenum]
   rate = Duodenum * Constant_flux__irreversible(vDiet)
   NCIT:C15222
19. HepcidinSynthesis: (nothing) => Hepcidin [Plasma]
   rate = Plasma * Constant_flux__irreversible(v)
   with v = 1.7393e-08
   NCIT:C61408
20. HepcidinDecay: Hepcidin [Plasma] => (nothing)
   rate = Plasma * k1 * Hepcidin
   with k1 = 0.75616
   NCIT:C75947
21. Duo_NTBI: FeDuo [Duodenum] => NTBI [Plasma]
   modifiers: FeDuo* [Duodenum] (lowers the rate), Hepcidin [Plasma] (lowers the rate)
   rate = mixed_competitive_and_noncompetitive_inhibition(VDuoNTBI, Duodenum, FeDuo_0, Km, FeDuo, Hepcidin, Ki)
   GO:0006826
22. Fe2Tf_BM: Fe2Tf [Plasma] => 2 FeBM [BoneMarrow] + Tf [Plasma]
   rate = mass_action__dif_compartments__explicit_volume___1(kInBM, Plasma, Fe2Tf_0)
   GO:0006826
23. RBC_Spleen: FeRBC [RBC] => FeSpleen [Spleen]
   rate = mass_action__dif_compartments__explicit_volume___1(vRBCSpleen, RBC, FeRBC_0)
   GO:0006826
24. Spleen_NTBI: FeSpleen [Spleen] => NTBI [Plasma]
   modifiers: FeSpleen* [Spleen] (lowers the rate), Hepcidin [Plasma] (lowers the rate)
   rate = mixed_competitive_and_noncompetitive_inhibition(VSpleenNTBI, Spleen, FeSpleen_0, Km, FeSpleen, Hepcidin, Ki)
   GO:0006826
25. Liver_NTBI: FeLiver [Liver] => NTBI [Plasma]
   modifiers: FeLiver* [Liver] (lowers the rate), Hepcidin [Plasma] (lowers the rate)
   rate = mixed_competitive_and_noncompetitive_inhibition(VLiverNTBI, Liver, FeLiver_0, Km, FeLiver, Hepcidin, Ki)
   GO:0006826
26. NTBI_Fe1Tf: NTBI [Plasma] + Tf [Plasma] => Fe1Tf [Plasma]
   rate = Plasma * kNTBI_Fe1Tf * NTBI_0 * Tf
   GO:0005488
27. DuoLoss: FeDuo [Duodenum] => FeOutside [RestOfBody]
   rate = mass_action__dif_compartments__explicit_volume___1(kDuoLoss, Duodenum, FeDuo_0)
   NCIT:C25559
28. Fe2Tf_Liver: Fe2Tf [Plasma] => 2 FeLiver [Liver] + Tf [Plasma]
   rate = mass_action__dif_compartments__explicit_volume___1(kInLiver, Plasma, Fe2Tf_0)
   GO:0006826
29. Fe2Tf_Rest: Fe2Tf [Plasma] => 2 FeRest [RestOfBody] + Tf [Plasma]
   rate = mass_action__dif_compartments__explicit_volume___1(kInRest, Plasma, Fe2Tf_0)
   GO:0006826
30. RestLoss: FeRest [RestOfBody] => FeOutside [RestOfBody]
   rate = RestOfBody * kRestLoss * FeRest_0
   NCIT:C25559
31. Fe2Tf_Duo: Fe2Tf [Plasma] => 2 FeDuo [Duodenum] + Tf [Plasma]
   rate = mass_action__dif_compartments__explicit_volume___1(kInDuo, Plasma, Fe2Tf_0)
   GO:0006826
32. Rest_NTBI: FeRest [RestOfBody] => NTBI [Plasma]
   modifiers: FeRest* [RestOfBody] (lowers the rate), Hepcidin [Plasma] (lowers the rate)
   rate = mixed_competitive_and_noncompetitive_inhibition(VRestNTBI, RestOfBody, FeRest_0, Km, FeRest, Hepcidin, Ki)
   GO:0006826
33. Fe1Tf_Fe2Tf: Fe1Tf [Plasma] + NTBI [Plasma] => Fe2Tf [Plasma]
   rate = Plasma * kFe1Tf_Fe2Tf * Fe1Tf_0 * NTBI_0
   GO:0005488
34. Fe1Tf_Liver: Fe1Tf [Plasma] => FeLiver [Liver] + Tf [Plasma]
   rate = mass_action__dif_compartments__explicit_volume___1(kInLiver, Plasma, Fe1Tf_0)
   GO:0006826
35. Fe1Tf_BM: Fe1Tf [Plasma] => FeBM [BoneMarrow] + Tf [Plasma]
   rate = mass_action__dif_compartments__explicit_volume___1(kInBM, Plasma, Fe1Tf_0)
   GO:0006826
36. Fe1Tf_Rest: Fe1Tf [Plasma] => FeRest [RestOfBody] + Tf [Plasma]
   rate = mass_action__dif_compartments__explicit_volume___1(kInRest, Plasma, Fe1Tf_0)
   GO:0006826
37. Fe1Tf_Duo: Fe1Tf [Plasma] => FeDuo [Duodenum] + Tf [Plasma]
   rate = mass_action__dif_compartments__explicit_volume___1(kInDuo, Plasma, Fe1Tf_0)
   GO:0006826
38. Fe1Tf_Fe2Tf*: Fe1Tf [Plasma] + NTBI* [Plasma] => Fe2Tf* [Plasma]
   rate = Plasma * kFe1Tf_Fe2Tf * Fe1Tf_0 * NTBI
   GO:0005488
39. Fe1Tf*_Fe2Tf*: Fe1Tf* [Plasma] + NTBI [Plasma] => Fe2Tf* [Plasma]
   rate = Plasma * kFe1Tf_Fe2Tf * Fe1Tf * NTBI_0
   GO:0005488
40. Fe2Tf_Duo*: Fe2Tf* [Plasma] => FeDuo* [Duodenum] + FeDuo [Duodenum] + Tf [Plasma]
   rate = mass_action__dif_compartments__explicit_volume___1(kInDuo, Plasma, Fe2Tf)
   GO:0006826
41. Fe2Tf_Liver*: Fe2Tf* [Plasma] => FeLiver* [Liver] + FeLiver [Liver] + Tf [Plasma]
   rate = mass_action__dif_compartments__explicit_volume___1(kInLiver, Plasma, Fe2Tf)
   GO:0006826
42. Fe2Tf_BM*: Fe2Tf* [Plasma] => FeBM* [BoneMarrow] + FeBM [BoneMarrow] + Tf [Plasma]
   rate = mass_action__dif_compartments__explicit_volume___1(kInBM, Plasma, Fe2Tf)
   GO:0006826
43. Fe2Tf_Rest*: Fe2Tf* [Plasma] => FeRest* [RestOfBody] + FeRest [RestOfBody] + Tf [Plasma]
   rate = mass_action__dif_compartments__explicit_volume___1(kInRest, Plasma, Fe2Tf)
   GO:0006826
44. BM_RBC: FeBM [BoneMarrow] => FeRBC [RBC]
   rate = mass_action__dif_compartments__explicit_volume___1(kInRBC, BoneMarrow, FeBM)
   GO:0006826
45. BM_RBC*: FeBM* [BoneMarrow] => FeRBC* [RBC]
   rate = mass_action__dif_compartments__explicit_volume___1(kInRBC, BoneMarrow, FeBM_0)
   GO:0006826
46. BM_Spleen: FeBM [BoneMarrow] => FeSpleen [Spleen]
   rate = mass_action__dif_compartments__explicit_volume___1(kBMSpleen, BoneMarrow, FeBM)
   GO:0006826
47. BM_Spleen*: FeBM* [BoneMarrow] => FeSpleen* [Spleen]
   rate = mass_action__dif_compartments__explicit_volume___1(kBMSpleen, BoneMarrow, FeBM_0)
   GO:0006826

Rules and equations
- Total_Fe___in_body = FeDuo * Avogadro * Duodenum + FeLiver * Avogadro * Liver + FeSpleen * Avogadro * Spleen + FeRBC * Avogadro * RBC + FeRest * Avogadro * RestOfBody + Fe2Tf * Avogadro * Plasma + NTBI * Avogadro * Plasma + 2 * Fe2Tf_ * Avogadro * Plasma + Fe1Tf * Avogadro * Plasma + FeBM_0 * Avogadro * BoneMarrow
- FePlasma = Fe2Tf * Avogadro * Plasma + NTBI * Avogadro * Plasma + Fe1Tf * Avogadro * Plasma + 2 * Fe2Tf_ * Avogadro * Plasma
- PDuo = 100 * FeDuo * Avogadro * Duodenum / Injected
- PLiver = 100 * FeLiver * Avogadro * Liver / Injected
- PSpleen = 100 * FeSpleen * Avogadro * Spleen / Injected
- PRBC = 100 * FeRBC * Avogadro * RBC / Injected
- PRest = 100 * FeRest * Avogadro * RestOfBody / Injected
- PPlasma = 100 * (NTBI * Avogadro * Plasma + 2 * Fe2Tf_ * Avogadro * Plasma + Fe2Tf * Avogadro * Plasma + Fe1Tf * Avogadro * Plasma) / Injected
- POutside = 100 * FeOutside * Avogadro * RestOfBody / Injected
- FePlasma_conc_ = FePlasma / (Plasma * ModelValue_39)
- TfSaturation = 100 * (2 * Fe2Tf * Avogadro * Plasma + 2 * Fe2Tf_0 * Avogadro * Plasma + Fe1Tf * Avogadro * Plasma + Fe1Tf_0 * Avogadro * Plasma + 2 * Fe2Tf_ * Avogadro * Plasma) / (2 * (Fe2Tf * Avogadro * Plasma + Fe1Tf * Avogadro * Plasma + Tf * Avogadro * Plasma + Fe2Tf_ * Avogadro * Plasma + Fe2Tf_0 * Avogadro * Plasma + Fe1Tf_0 * Avogadro * Plasma))
- Total_Fe = FeDuo_0 * Avogadro * Duodenum + FeLiver_0 * Avogadro * Liver + FeSpleen_0 * Avogadro * Spleen + FeRBC_0 * Avogadro * RBC + FeRest_0 * Avogadro * RestOfBody + 2 * Fe2Tf_0 * Avogadro * Plasma + Fe2Tf * Avogadro * Plasma + Fe1Tf_0 * Avogadro * Plasma + NTBI_0 * Avogadro * Plasma + FeBM * Avogadro * BoneMarrow
- Total_Fe_concentration = (FeDuo_0 * Avogadro * Duodenum + FeLiver_0 * Avogadro * Liver + FeSpleen_0 * Avogadro * Spleen + FeRBC_0 * Avogadro * RBC + FeRest_0 * Avogadro * RestOfBody + 2 * Fe2Tf_0 * Avogadro * Plasma + Fe2Tf * Avogadro * Plasma + Fe1Tf_0 * Avogadro * Plasma + NTBI_0 * Avogadro * Plasma + FeBM * Avogadro * BoneMarrow) / (ModelValue_39 * (Duodenum + Liver + Plasma + RBC + RestOfBody + Spleen))
- FePlasma_0 = 2 * Fe2Tf_0 * Avogadro * Plasma + Fe2Tf * Avogadro * Plasma + Fe1Tf_0 * Avogadro * Plasma + NTBI_0 * Avogadro * Plasma
- PBM = 100 * FeBM_0 * Avogadro * BoneMarrow / Injected
- Total_Fe__g = Total_Fe * 55.845 / ModelValue_39
- Total_Tf = Tf * Avogadro * Plasma + Fe1Tf * Avogadro * Plasma + Fe1Tf_0 * Avogadro * Plasma + Fe2Tf_ * Avogadro * Plasma + Fe2Tf * Avogadro * Plasma + Fe2Tf_0 * Avogadro * Plasma
- Total_Tf_conc = Total_Tf / (ModelValue_39 * Plasma)
- Total_Tf_mg_ml = Total_Tf_conc * 80
- FePlasma_conc = FePlasma_0 / (Plasma * ModelValue_39)

Functions
- Constant_flux__irreversible(v) = v
- mass_action__dif_compartments__explicit_volume___1(k, VolCompart, Substrate) = k * Substrate * VolCompart
- mixed_competitive_and_noncompetitive_inhibition(v, volume, substrate, Km, compet_inhib, noncompet_inhib, Ki) = v * volume * substrate / ((Km + substrate + compet_inhib) * (1 + noncompet_inhib / Ki))

Parameters
Injected = 3.073e+15; kNTBI_Fe1Tf = 1.08432e+09; kInDuo = 0.0689984; kInLiver = 2.97791; kInRBC = 1.08448; kInRest = 6.16356; Km = 0.0159421; Ki = 1e-09; kFe1Tf_Fe2Tf = 1.08432e+09; VDuoNTBI = 0.200242; VLiverNTBI = 0.0261148; VSpleenNTBI = 1.3422
VRestNTBI = 0.0109451; kDuoLoss = 0.0270113; vRBCSpleen = 0.0235286; kRestLoss = 0.0235332; kInBM = 15.7691; kBMSpleen = 0.061903; vDiet = 0.00377422; Avogadro = 6.02214e+23 dimensionless; ModelValue_39 (Initial for Avogadro) = 6.02214e+23

Initial assignments
- ModelValue_39 = Avogadro

Events
- event_1: when time >= 5000, set NTBI = Injected / (ModelValue_39 * Plasma)